Organism: Burkholderia lata (strain ATCC 17760 / DSM 23089 / LMG 22485 / NCIMB 9086 / R18194 / 383)

Sub-pathway: 5-formamido-1-(5-phospho-D-ribosyl)imidazole-4-carboxamide from 5-amino-1-(5-phospho-D-ribosyl)imidazole-4-carboxamide (10-formyl THF route)
Step 1 of 1: Bifunctional purine biosynthesis protein PurH, gene purH (Bcep18194_A3777), UniProt Q39JI8, EC 2.1.2.3, 3.5.4.10
  (6R)-10-formyltetrahydrofolate + 5-amino-1-(5-phospho-beta-D-ribosyl)imidazole-4-carboxamide = 5-formamido-1-(5-phospho-D-ribosyl)imidazole-4-carboxamide + (6S)-5,6,7,8-tetrahydrofolate [RHEA:22192]
  IMP + H2O = 5-formamido-1-(5-phospho-D-ribosyl)imidazole-4-carboxamide [RHEA:18445]
  Evidence for the pathway: by sequence model

Sub-pathway: IMP from 5-formamido-1-(5-phospho-D-ribosyl)imidazole-4-carboxamide
Step 1 of 1: Bifunctional purine biosynthesis protein PurH, gene purH (Bcep18194_A3777), UniProt Q39JI8, EC 2.1.2.3, 3.5.4.10
  (6R)-10-formyltetrahydrofolate + 5-amino-1-(5-phospho-beta-D-ribosyl)imidazole-4-carboxamide = 5-formamido-1-(5-phospho-D-ribosyl)imidazole-4-carboxamide + (6S)-5,6,7,8-tetrahydrofolate [RHEA:22192]
  IMP + H2O = 5-formamido-1-(5-phospho-D-ribosyl)imidazole-4-carboxamide [RHEA:18445]
  Evidence for the pathway: by sequence model

Sub-pathway: N(2)-formyl-N(1)-(5-phospho-D-ribosyl)glycinamide from N(1)-(5-phospho-D-ribosyl)glycinamide (formate route)
Step 1 of 1: Formate-dependent phosphoribosylglycinamide formyltransferase, gene purT (Bcep18194_A5661), UniProt Q39E61, EC 6.3.1.21
  N(1)-(5-phospho-beta-D-ribosyl)glycinamide + formate + ATP => N(2)-formyl-N(1)-(5-phospho-beta-D-ribosyl)glycinamide + ADP + phosphate + H(+) [RHEA:24829]
  Function: Involved in the de novo purine biosynthesis. Catalyzes the transfer of formate to 5-phospho-ribosyl-glycinamide (GAR), producing 5-phospho-ribosyl-N-formylglycinamide (FGAR). Formate is provided by PurU via hydrolysis of 10-formyl-tetrahydrofolate.
  Evidence for the pathway: by sequence model

Sub-pathway: 5-amino-1-(5-phospho-D-ribosyl)imidazole from N(2)-formyl-N(1)-(5-phospho-D-ribosyl)glycinamide
Step 2 of 2: Phosphoribosylformylglycinamidine cyclo-ligase, gene purM (Bcep18194_A3848), UniProt Q39JB9, EC 6.3.3.1
  2-formamido-N(1)-(5-O-phospho-beta-D-ribosyl)acetamidine + ATP = 5-amino-1-(5-phospho-beta-D-ribosyl)imidazole + ADP + phosphate + H(+) [RHEA:23032]
  Location: Cytoplasm
  Evidence for the pathway: by sequence model

Pathway: IMP biosynthesis via de novo pathway (purine metabolism) in Burkholderia lata (strain ATCC 17760 / DSM 23089 / LMG 22485 / NCIMB 9086 / R18194 / 383).
